N(7)-methylguanine-tRNA biosynthesis in Zymomonas mobilis subsp. mobilis (strain ATCC 31821 / ZM4 / CP4)

Class: tRNA modification

Member: tRNA (guanine-N(7)-)-methyltransferase, gene trmB (ZMO0149), UniProt Q5NR81, EC 2.1.1.33
  guanosine(46) in tRNA + S-adenosyl-L-methionine = N(7)-methylguanosine(46) in tRNA + S-adenosyl-L-homocysteine [RHEA:42708]
  Evidence for the pathway: by sequence model
